Pathway figure: Genetic deletion of endothelial microRNA-15a/16-1 promotes cerebral angiogenesis and neurological recovery in ischemic stroke through Src signaling pathway
Paper: Genetic deletion of endothelial microRNA-15a/16-1 promotes cerebral angiogenesis and neurological recovery in ischemic stroke through Src signaling pathway. Ping Sun, et al. J Cereb Blood Flow Metab. 2021 Oct;41(10):2725-2742. PMC8504951, F7
Automatic matches of the figure's words to Homo sapiens gene names (unchecked): VEGFA, STAT3, SRC, FGF2, FGFR1

Caption: Graphic summary of endothelial miR-15a/16-1 in the regulation of post-stroke angiogenesis. In the stroke brain, endothelium-targeted deletion of the miR-15a/16-1 cluster (EC-miR-15a/16-1 cKO) abolishes the brain endothelial miR-15a/16-1 expression, allowing release from its translational repression of downstream key pro-angiogenic factors. This release results in the upregulation of VEGFA, FGF2 and their receptors VEGFR2 and FGFR1. The enhanced VEGF-VEGFR2, and FGF2-FGFR1 signaling cascades trigger the phosphorylation of Src and its downstream mediators, such as Akt, Stat3, p38 MAPK, p44/42 MAPK, and FAK, and promote endothelial proliferation and angiogenesis. AZD0530, a specific pharmacological inhibitor of Src, blocks the Src phosphorylation and the downstream signaling pathway, obstructing the improvement in angiogenesis in the ischemic brains of EC-miR-15a/16-1 cKO mice. VEGFA: vascular endothelial growth factor; FGF2: fibroblast growth factor 2; VEGFR2: vascular endothelial growth factor receptor 2; FGFR1: fibroblast growth factor receptor 1; Akt: protein kinase B; Stat3: signal transducer and activator of transcription 3; MAPK: mitogen-activated protein kinase; FAK: focal adhesion kinase.
